MNXR131707: beta-carotene 15,15'-dioxygenase

Reaction: retinal + all-trans-3-Hydroxyretinal = beta-cryptoxanthin + O2
Mass and charge balanced.
Compounds:
- retinal (MNXM1105989; chebi:15035), C20H28O, charge 0, SMILES CC(C=CC=C(C)C=CC1=C(C)CCCC1(C)C)=CC=O
- all-trans-3-Hydroxyretinal (MNXM1106949; chebi:81575), C20H28O2, charge 0, SMILES CC1=C(/C=C/C(C)=C/C=C/C(C)=C/C=O)C(C)(C)CC(O)C1
- beta-cryptoxanthin (MNXM729605; chebi:10362), C40H56O, charge 0, SMILES CC1=C(/C=C/C(C)=C/C=C/C(C)=C/C=C/C=C(C)/C=C/C=C(C)/C=C/C2=C(C)C[C@@H](O)CC2(C)C)C(C)(C)CCC1
- O2 (MNXM735438; chebi:15379), O2, charge 0, SMILES O=O
EC numbers: 1.13.11.63 (beta-carotene 15,15'-dioxygenase)

The same reaction in each source database:
- SABIO-RK 13049: O2 + beta-Cryptoxanthin = all-trans-Retinal + 3-Hydroxyretinal
